Organism: Oryza sativa

Steps in order:

1. Serine O-acetyltransferase
L-serine is converted into O-acetyl-L-serine by enzymatic activity of serine O-acetyltransferase.
Inputs: L-Ser + Ac-CoA
Outputs: OAcSer + CoA-SH
Location: cytosol
Enzyme or catalyst: Serine O-acetyltransferase, L-serine O-acetyltransferase activity (EC 2.3.1.30)
Where:
  L-Ser = L-serine zwitterion
  Ac-CoA = acetyl-CoA(4-)
  OAcSer = O-acetyl-L-serine
  CoA-SH = coenzyme A(4-)
  Serine O-acetyltransferase = any of serine acetyltransferase protein (LOC_OS01G52260.1) (SAT1), serine O-acetyltransferase (LOC_OS03G04140.1) (SAT2), serine acetyltransferase protein (LOC_OS03G08660.1) (SAT3), serine acetyltransferase protein (LOC_OS03G10050.1) (SAT4), serine acetyltransferase protein (LOC_OS02G10830.1), serine O-acetyltransferase (LOC_OS05G45710.1) (SAT5)
Followed by: step 2

2. Cysteine synthase
O-acetyl-L-serine is converted into L-cysteine by the enzymatic activity of cysteine synthase.
Inputs: OAcSer + H2S
Outputs: L-Cys + CH3COO-
Location: cytosol
Enzyme or catalyst: Cysteine synthase, cysteine synthase activity (EC 2.5.1.47)
Where:
  H2S = hydrosulfide
  L-Cys = L-cysteine zwitterion
  CH3COO- = acetic acid
  Cysteine synthase = any of cysteine synthase (LOC_OS03G53650.1) (RCS3), cysteine synthase (LOC_OS12G42980.1) (RCS1), cysteine synthase (LOC_OS01G74650.1) (Os01g0978100)

Members (9): LOC_OS02G10830, Os01g0978100, RCS1, RCS3, SAT1, SAT2, SAT3, SAT4, SAT5

Name of the pathway: Cysteine biosynthesis I
Plant Reactome R-OSA-1119331; GO: L-cysteine biosynthetic process (GO:0019344)

Parent pathway: Amino acid biosynthesis

cysteine biosynthesis I
Developed by Gramene.org